MNXR119759: mesobiliverdin:ferredoxin oxidoreductase

Reaction: mesobiliverdin + 2 an oxidized ferredoxin [iron-sulfur] cluster = 2 a reduced ferredoxin [iron-sulfur] cluster + 2 H(+) + biliverdin IXalpha
Mass and charge balanced.
Compounds:
- mesobiliverdin (MNXM1100811; metacycM:CPD-17227), C33H34N4O6, charge -2, SMILES C=CC1=C(C)C(=O)N/C1=C\C1=C(C)C(CCC(=O)[O-])=C(/C=C2\N=C(/C=C3\NC(=O)C(CC)=C3C)C(C)=C2CCC(=O)[O-])N1
- an oxidized ferredoxin [iron-sulfur] cluster (MNXM178; metacycM:Oxidized-ferredoxins), Fe2S2*8, charge 2, SMILES [*][*][Fe+3]1([*][*])[S-2][Fe+3]([*][*])([*][*])[S-2]1
- a reduced ferredoxin [iron-sulfur] cluster (MNXM169; metacycM:Reduced-ferredoxins), Fe2S2*8, charge 1, SMILES [*][*][Fe+2]1([*][*])[S-2][Fe+3]([*][*])([*][*])[S-2]1
- H(+) (MNXM1; mnx:PROTON), H, charge 1, SMILES [H+]
- biliverdin IXalpha (MNXM416; chebi:57991), C33H32N4O6, charge -2, SMILES C=CC1=C(C)/C(=C/C2=N/C(=C\C3=C(CCC(=O)[O-])C(C)=C(/C=C4\NC(=O)C(C)=C4C=C)N3)C(CCC(=O)[O-])=C2C)NC1=O
EC numbers: 1.3.7

The same reaction in each source database:
- MetaCyc RXN-15989 (mesobiliverdin:ferredoxin oxidoreductase): mesobiliverdin + 2 an oxidized ferredoxin [iron-sulfur] cluster <= (Z,Z)-biliverdin-IX alpha + 2 a reduced ferredoxin [iron-sulfur] cluster + 2 H+
